glucokinase
KEGG ortholog K12407
Symbol: GCK
EC: 2.7.1.2

Reactions catalysed:
- ATP + D-Glucose <=> ADP + D-Glucose 6-phosphate (R00299)
- ATP + beta-D-Glucose <=> ADP + beta-D-Glucose 6-phosphate (R01600)
- ATP + alpha-D-Glucose <=> ADP + alpha-D-Glucose 6-phosphate (R01786)

Pathways:
- Glycolysis / Gluconeogenesis (map00010)
- Galactose metabolism (map00052)
- Starch and sucrose metabolism (map00500)
- Amino sugar and nucleotide sugar metabolism (map00520)
- Streptomycin biosynthesis (map00521)
- Neomycin, kanamycin and gentamicin biosynthesis (map00524)
- Metabolic pathways (map01100)
- Biosynthesis of secondary metabolites (map01110)
- Microbial metabolism in diverse environments (map01120)
- Carbon metabolism (map01200)
- Biosynthesis of nucleotide sugars (map01250)
- Insulin signaling pathway (map04910)
- Insulin secretion (map04911)
- Prolactin signaling pathway (map04917)
- Glucagon signaling pathway (map04922)
- Type II diabetes mellitus (map04930)
- Maturity onset diabetes of the young (map04950)
- Central carbon metabolism in cancer (map05230)

Modules:
- Glycolysis (Embden-Meyerhof pathway), glucose => pyruvate (M00001)
- UDP-Glc biosynthesis, Glc => UDP-Glc (M00549)

Diseases:
- Type 2 diabetes mellitus (H00409)
- Maturity onset diabetes of the young (MODY) (H00410)
- Permanent neonatal diabetes mellitus (H00512)
- Familial hyperinsulinemic hypoglycemia (H01267)

Functional classification:
- Enzymes > 2. Transferases > 2.7  Transferring phosphorus-containing groups > 2.7.1  Phosphotransferases with an alcohol group as acceptor > 2.7.1.2  glucokinase

Genes in model organisms:
- Homo sapiens (human): GCK
- Mus musculus (house mouse): Gck
- Rattus norvegicus (rat): Gck
- Danio rerio (zebrafish): gck

Cross-references:
- GO: 0004340

References:
- Iynedjian PB. Molecular physiology of mammalian glucokinase. Cell Mol Life Sci 66:27-42 (2009) doi:10.1007/s00018-008-8322-9
- Tanizawa Y et al. Human glucokinase gene: isolation, structural characterization, and identification of a microsatellite repeat polymorphism. Mol Endocrinol 6:1070-81 (1992) PMID:1354840
